Organism: Escherichia coli K-12 MG1655
Source: RegulonDB 14.5
Location: 2236743-2240348, reverse strand
Promoter sequences: the transcription start is the capital letter

Genes in order:
1. mglB (b2150): D-galactose/methyl-galactoside ABC transporter periplasmic binding protein
2. mglA (b2149): D-galactose/methyl-galactoside ABC transporter ATP binding subunit
3. mglC (b2148): D-galactose/methyl-galactoside ABC transporter membrane subunit

Transcription units:
- mglB, mglA, mglC, from promoter mglBp2 (sigma38), start -218 from mglB, sequence cgctttcaatctgtgagtgatttcacagtatcttaacaatgtgatagctatgattgcaccGttttaacgttgtaacccgta; activated by CRP-cyclic-AMP; repressed by GalS, FlhDC, GalR. Strong evidence, PMID 1719366, 6294056, 31992590.
- mglA, mglC, from promoter mglAp (sigma70), start -102 from mglA, sequence ggtgcggctgatggcaccaactggaaaatcgacaacaaagtggtccgcgtaccttatgttGgcgtagataaagacaacctg; repressed by Fis. Weak evidence, PMID 6294056.
- mglB, mglA, mglC, from promoter mglBp (sigma70), start -218 from mglB, sequence cgctttcaatctgtgagtgatttcacagtatcttaacaatgtgatagctatgattgcaccGttttaacgttgtaacccgta; activated by CRP-cyclic-AMP; repressed by GalR, FlhDC, GalS. Strong evidence, PMID 1719366, 6294056, 31992590.

Operon: mglBAC
